Organism: Homo sapiens
Source: DIANA-TarBase

Experimentally supported targets (2):
BARHL1, REL

microRNA: hsa-miR-1268b
